Emetine (cpd06316) in ModelSEED biochemistry

formula C29H42N2O4, charge 2, mass 480.0; SMILES CC[C@H]1C[NH+]2CCc3cc(OC)c(OC)cc3[C@@H]2C[C@@H]1C[C@H]1[NH2+]CCc2cc(OC)c(OC)cc21; InChIKey AUVVAXYIELKVAI-CKBKHPSWSA-P

KEGG C09421; MetaCyc CPD-14817

Formed in:
- S-Adenosyl-L-methionine + Cephaeline <=> S-Adenosyl-homocysteine + H+ + Emetine (rxn40613, EC 2.1.1.-)
Consumed in:
- Emetine => Protoemetine (rxn04121)